Relations of Homo sapiens SLC14A1 in Comparative Toxicogenomics Database, through Pathway Commons
Pathway Commons computed the links between genes from records about chemicals. Many just mean that two genes share a chemical or a treatment in the cited papers.

SLC14A1 changes the state of ALOX5 [PMID 7577949, 21256917]; CASP3 [PMID 16005713, 17653085, 21256917, 23696560, 29228353, 31597699]; PTK2 [PMID 10697531, 21256917]; TNF [PMID 14965870, 21256917].
SLC14A1 is affected by 17beta-estradiol [PMID 17404688, 20106945]; 2,3,7,8-tetrachlorodibenzodioxine [PMID 11007951, 18691609, 19933214, 20106945, 32109520]; 2-palmitoylglycerol [PMID 37199045]; Aflatoxin B2 alpha [PMID 30157460]; aflatoxin B1 [PMID 27153756, 32234424]; benzo[a]pyrene [PMID 20106945, 27901495, 30157460, 32234424]; benzo[a]pyrene diol epoxide I [PMID 20382639]; benzo[e]pyrene [PMID 30157460]; bisphenol A [PMID 25181051, 30816183, 32528016, 33476716]; cinnamaldehyde [PMID 19524605]; clothianidin [PMID 31626844]; cyclosporin A [PMID 20106945]; disodium selenite [PMID 18175754]; malathion [PMID 37047231]; mancozeb [PMID 33396126]; melphalan [PMID 22363485]; methapyrilene [PMID 30157460]; nickel atom [PMID 24768652, 25583101]; pentanal [PMID 26079696]; permethrin [PMID 37047231]; phenobarbital [PMID 19084549]; progesterone [PMID 17404688, 21795739, 22238285]; propanal [PMID 26079696]; sodium arsenite [PMID 29301061]; testosterone [PMID 33359661].
SLC14A1 is affected by zoledronic acid [PMID 24714768].